Drug: Sarmoxicillin (USAN/INN)
KEGG drug D05805

Properties:
* Formula: C21H27N3O6S
* Exact mass: 449.1621
* Mol weight: 449.52

Efficacy:
* Antibacterial, Cell wall biosynthesis inhibitor

Targets:
* penicillin binding protein

Pathways of the targets:
* Peptidoglycan biosynthesis (ko00550)

Interactions:
* Drug interaction

Class:
* Antibacterial
* DG01710  beta-Lactam antibiotic
* DG01713  Penicillin skeleton group
* DG01480  Penicillin

Classification:
* Drug groups > Antibacterial > DG01710  beta-Lactam antibiotic > DG01713  Penicillin skeleton group > DG01480  Penicillin
* Antimicrobials > Antibacterials > Cell wall biosynthesis inhibitor, beta-lactam > Other penicillin
* Prodrugs [br08324.html]

Comment:
* beta-Lactam, penicillin
* Active form of prodrug: Amoxicillin

Cross-references:
* CAS: 67337-44-4
* PubChem: 47207466
* LigandBox: D05805
* J-GLOBAL: J19.103E
